Type: protein
Organism: Homo sapiens

Targets:
1. [this protein] down-regulates the activity of POLR2A by binding; target modified by phosphorylation:Ser1594. PMID 34667177
2. [this protein] down-regulates the activity of RNA Polymerase II (complex) by binding. PMID 34667177

Regulator: PHF3
Identifier: Q92576
Protein name: PHD finger protein 3